Curated chemical-gene interactions, Comparative Toxicogenomics Database
Organism: Mus musculus

The compound results in decreased expression of protein:
- Myh3, Myod1, Myog (PMID 29380555)
- Ddit3 (PMID 18305250)

The compound results in increased expression of mRNA:
- Atf6, Ddit3 (PMID 23958496)

The compound results in increased phosphorylation of protein:
- Eif2a (PMID 17418795)
- Eif2s1 (PMID 29380555)

The compound affects the phosphorylation of protein:
- Eif2a (PMID 23892647)

Interactions in context:
- the compound inhibits the reaction [decamethrin results in increased expression of ATF4 protein] (PMID 35741090)
- the compound promotes the reaction [Cisplatin results in increased expression of ATF4 protein] (PMID 21616140)
- Acetylcysteine inhibits the reaction [the compound promotes the reaction [Cisplatin results in increased expression of BAX protein]] (PMID 21616140)
- the compound promotes the reaction [Cisplatin results in increased expression of BAX protein] (PMID 21616140)
- Acetylcysteine inhibits the reaction [the compound promotes the reaction [Cisplatin results in decreased expression of BCL2 protein]] (PMID 21616140)
- the compound promotes the reaction [Cisplatin results in decreased expression of BCL2 protein] (PMID 21616140)
- [the compound results in decreased activity of [PPP1CC protein binds to PPP1R15A protein]] which affects the localization of CALR protein (PMID 17187072)
- Acetylcysteine inhibits the reaction [the compound promotes the reaction [Cisplatin results in increased cleavage of CASP12 protein]] (PMID 21616140)
- the compound inhibits the reaction [decamethrin results in increased expression of CASP12 protein] (PMID 31841155)
- the compound inhibits the reaction [Rotenone results in increased expression of CASP12 mRNA] (PMID 25428620)
- the compound inhibits the reaction [T-2 Toxin results in increased expression of CASP12 mRNA] (PMID 34673134)
- the compound promotes the reaction [Cisplatin results in increased cleavage of CASP12 protein] (PMID 21616140)
- the compound inhibits the reaction [decamethrin results in increased activity of CASP3 protein] (PMID 31841155)
- the compound inhibits the reaction [decamethrin results in increased cleavage of and results in increased activity of CASP3 protein] (PMID 30247739)
- the compound inhibits the reaction [Rotenone results in increased expression of CASP3 mRNA] (PMID 25428620)
- the compound promotes the reaction [Cisplatin results in increased activity of CASP3 protein] (PMID 21616140)
- the compound promotes the reaction [Cisplatin results in increased cleavage of CASP3 protein] (PMID 21616140)
- Acetylcysteine inhibits the reaction [the compound promotes the reaction [Cisplatin results in increased cleavage of CASP9 protein]] (PMID 21616140)
- the compound promotes the reaction [Cisplatin results in increased cleavage of CASP9 protein] (PMID 21616140)
- the compound inhibits the reaction [Cyclosporine results in increased expression of CCL2 mRNA] (PMID 23958496)
- the compound inhibits the reaction [Tacrolimus results in increased expression of CCL2 mRNA] (PMID 23958496)
- the compound inhibits the reaction [Cyclosporine results in increased expression of CCL5 mRNA] (PMID 23958496)
- the compound inhibits the reaction [Tacrolimus results in increased expression of CCL5 mRNA] (PMID 23958496)
- the compound inhibits the reaction [Cyclosporine results in decreased expression of CDH1 protein] (PMID 22155090)
- the compound inhibits the reaction [decamethrin results in increased expression of CYBB mRNA] (PMID 35741090)
- the compound inhibits the reaction [decamethrin results in increased expression of CYBB protein] (PMID 35741090)
- Acetylcysteine inhibits the reaction [the compound promotes the reaction [Cisplatin results in increased expression of DDIT3 protein]] (PMID 21616140)
- the compound inhibits the reaction [alpha-naphthoflavone results in increased expression of DDIT3 protein] (PMID 30508555)
- the compound inhibits the reaction [decamethrin results in increased expression of DDIT3 protein] (PMID 35741090)
- the compound inhibits the reaction [Rotenone results in increased expression of DDIT3 protein] (PMID 25428620)
- the compound inhibits the reaction [T-2 Toxin results in increased expression of DDIT3 mRNA] (PMID 34673134)
- the compound inhibits the reaction [T-2 Toxin results in increased expression of DDIT3 protein] (PMID 34673134)
- the compound inhibits the reaction [Thapsigargin results in increased expression of DDIT3 protein] (PMID 30508555)
- the compound promotes the reaction [Cisplatin results in increased expression of DDIT3 protein] (PMID 21616140)
- the compound promotes the reaction [Cyclosporine results in increased expression of DDIT3 protein] (PMID 23958496)
- the compound promotes the reaction [Tacrolimus results in increased expression of DDIT3 protein] (PMID 23958496)
- Acetylcysteine inhibits the reaction [the compound promotes the reaction [Cisplatin results in increased phosphorylation of EIF2A protein]] (PMID 21616140)
- the compound promotes the reaction [Cisplatin results in increased phosphorylation of EIF2A protein] (PMID 21616140)
- the compound inhibits the reaction [Rotenone results in decreased phosphorylation of EIF2S1 protein] (PMID 25428620)
- the compound promotes the reaction [T-2 Toxin results in increased phosphorylation of EIF2S1 protein] (PMID 34673134)
- the compound promotes the reaction [Cisplatin results in increased expression of HAVCR1 mRNA] (PMID 21616140)
- the compound inhibits the reaction [Rotenone results in increased expression of HSPA5 protein] (PMID 25428620)
- the compound inhibits the reaction [T-2 Toxin results in increased expression of HSPA5 mRNA] (PMID 34673134)
- the compound inhibits the reaction [T-2 Toxin results in increased expression of HSPA5 protein] (PMID 34673134)
- the compound inhibits the reaction [decamethrin results in increased expression of IL1B mRNA] (PMID 35741090)
- the compound inhibits the reaction [decamethrin results in increased expression of IL1B protein] (PMID 35741090)
- the compound inhibits the reaction [decamethrin results in increased expression of IL6 mRNA] (PMID 35741090)
- the compound inhibits the reaction [decamethrin results in increased expression of IL6 protein] (PMID 35741090)
- the compound inhibits the reaction [Cyclosporine results in increased phosphorylation of MAPK1 protein] (PMID 22155090)
- the compound inhibits the reaction [Cyclosporine results in increased phosphorylation of MAPK3 protein] (PMID 22155090)
- [the compound co-treated with T-2 Toxin] results in increased expression of MMP13 mRNA (PMID 34673134)
- the compound inhibits the reaction [T-2 Toxin results in increased expression of MMP13 protein] (PMID 34673134)
- the compound inhibits the reaction [decamethrin results in decreased expression of NGF protein] (PMID 31841155)
- the compound inhibits the reaction [decamethrin results in increased expression of NOS2 protein] (PMID 35741090)
- Acetylcysteine inhibits the reaction [the compound results in increased expression of [Cisplatin results in increased expression of NOX4 protein]] (PMID 21616140)
- the compound results in increased expression of [Cisplatin results in increased expression of NOX4 protein] (PMID 21616140)
- the compound promotes the reaction [Arsenic Trioxide results in increased expression of SLC38A2 mRNA] (PMID 23892647)
- the compound inhibits the reaction [Cyclosporine results in increased phosphorylation of and results in increased activity of SMAD2 protein] (PMID 22155090)
- the compound inhibits the reaction [Cyclosporine results in decreased expression of TJP1 protein] (PMID 22155090)
- the compound inhibits the reaction [decamethrin results in increased expression of TNF mRNA] (PMID 35741090)
- the compound inhibits the reaction [decamethrin results in increased expression of TNF protein] (PMID 35741090)
- the compound promotes the reaction [Arsenic Trioxide results in increased expression of TRIB3 mRNA] (PMID 23892647)

Effects on cell and tissue processes:
- the compound inhibits the reaction [decamethrin results in increased activation of cysteine-type endopeptidase activity involved in apoptotic process], in Hippocampus (PMID 30247739)
- the compound inhibits the reaction [decamethrin results in increased activation of cysteine-type endopeptidase activity involved in apoptotic process], in Cerebral Cortex (PMID 30247739)
- the compound results in decreased activation of protein kinase activity, in Myoblasts, Cell Line (PMID 29380555)
- the compound inhibits the reaction [T-2 Toxin results in increased apoptotic process], in Chondrocytes, Cell Line, Tumor (PMID 34673134)
- the compound inhibits the reaction [alpha-naphthoflavone results in decreased cell growth], in Hippocampus, Neurons, Cell Line (PMID 30508555)
- the compound inhibits the reaction [Thapsigargin results in decreased cell growth], in Hippocampus, Neurons, Cell Line (PMID 30508555)
- the compound inhibits the reaction [decamethrin results in decreased cell redox homeostasis], in Microglia, Cell Line (PMID 35741090)
- the compound inhibits the reaction [beta-N-methylamino-L-alanine results in decreased cellular metabolic process], in Neurons, Cell Line, Tumor (PMID 27748814)
- the compound inhibits the reaction [beta-N-methylamino-L-alanine results in decreased cellular metabolic process], in Hippocampus, Cell Line (PMID 27748814)
- the compound inhibits the reaction [T-2 Toxin results in decreased cellular metabolic process], in Chondrocytes, Cell Line, Tumor (PMID 34673134)
- the compound inhibits the reaction [Thapsigargin results in decreased cellular metabolic process], in Hippocampus, Cell Line (PMID 27748814)
- the compound inhibits the reaction [Tunicamycin results in decreased cellular metabolic process], in Hippocampus, Cell Line (PMID 27748814)
- the compound inhibits the reaction [Rotenone results in increased neuron intrinsic apoptotic signaling pathway in response to endoplasmic reticulum stress], in Neural Stem Cells, Cell Line, Tumor (PMID 25428620)
- the compound inhibits the reaction [decamethrin results in increased positive regulation of reactive oxygen species biosynthetic process], in Microglia, Cell Line (PMID 35741090)
- the compound inhibits the reaction [Resveratrol results in increased positive regulation of reactive oxygen species biosynthetic process], in Brain, Neural Stem Cells, Cell Line, Tumor (PMID 37482209)
- the compound inhibits the reaction [Rotenone results in increased positive regulation of reactive oxygen species biosynthetic process], in Neural Stem Cells, Cell Line, Tumor (PMID 25428620)
- the compound inhibits the reaction [Resveratrol results in decreased wound healing, spreading of cells], in Brain, Neural Stem Cells, Cell Line, Tumor (PMID 37482209)

Compound: salubrinal (MeSH C496827)
